Loss of GM2A activation
KEGG network element N01714, Homo sapiens
Type: Variant

[Definition]
GM2A* // (HEXA,HEXB)

[Steps]
(1) GM2A* has lost its interaction with (HEXA,HEXB).

[Variants]
* 2760v1 (GM2A*)  GM2A deficiency

[Genes]
* GM2A; ganglioside GM2 activator (GeneID 2760)
* HEXA; hexosaminidase subunit alpha (GeneID 3073)
* HEXB; hexosaminidase subunit beta (GeneID 3074)

[Network maps]
* Sphingolipid degradation (nt06014)
